ER‐phagy Activation by AMFR Attenuates Cardiac Fibrosis Post‐Myocardial Infarction via mTORC1 Pathway
ER‐phagy Activation by AMFR Attenuates Cardiac Fibrosis Post‐Myocardial Infarction via mTORC1 Pathway. Zhixiang Wang, et al. Adv Sci (Weinh). 2025 Oct;12(37). PMC12499418, F10

Schematic depiction of the regulatory mechanism in which AMFR catalyzes K27‐linked (predominant) and K33‐linked ubiquitination of FAM134B and promotes ER‐phagy activity, thereby inhibiting the mTORC1 signaling pathway during the progression of fibrosis post‐MI

Text mining of the figure suggests these Homo sapiens genes: PIK3CA, PIK3CB, PIK3CD, PIK3CG, PIK3R3, PIK3R4, PIK3R5, PIK3R6, PIK3R1, PIK3R2, AKT1, AKT2, AKT3, MTOR, RPTOR, AMFR, EIF4EBP1
